EXOSC6 (Homo sapiens): relations recorded in Comparative Toxicogenomics Database
Gene-to-gene relations here were derived automatically, often by joining two papers through a shared chemical. They need not mean that one gene acts on the other.

EXOSC6 has its expression controlled by NOG [PMID 27188386].
EXOSC6 has its state changed by OGA.
EXOSC6 is affected by 2,3,7,8-tetrachlorodibenzodioxine [PMID 21570461, 22298810]; 2-palmitoylglycerol [PMID 37199045]; Lactic Acid [PMID 30851411]; all-trans-retinoic acid [PMID 33167477]; atrazine [PMID 22378314]; benzo[a]pyrene [PMID 20106945]; cadmium dichloride [PMID 26472689]; cisplatin [PMID 27392435]; cyclosporin A [PMID 19159671, 20106945, 21632981, 25562108]; disodium selenite [PMID 18175754]; dorsomorphin [PMID 27188386]; doxorubicin [PMID 29803840]; entinostat [PMID 27188386]; enzyme inhibitor [PMID 23301498]; hydrogen peroxide [PMID 21179406]; hydroquinone [PMID 31256213]; ivermectin [PMID 32959892]; methylmercury chloride [PMID 28001369]; naphthoquinone [PMID 23811387]; ribonucleotide; silicon dioxide [PMID 25895662]; sodium arsenite [PMID 28595984, 29319823, 34032870]; toluene [PMID 28245982]; torcetrapib [PMID 23228038]; valproic acid [PMID 29154799].